MDH3, malate dehydrogenase MDH3 (Saccharomyces cerevisiae S288c)

Lipid-related gene in the LIPID MAPS Proteome Database (LMP006859). Gene ID 851481. UniProt P32419.

Synonyms: -
EC Number: 1.1.1.37;
Catalytic Activity: (S)-malate + NAD(+) = oxaloacetate + NADH
Catalytic Activity: (S)-malate + NAD(+) = oxaloacetate + NADH. {ECO:0000255 PROSITE-ProRule:PRU10004}.
Similarity: Belongs to the LDH/MDH superfamily. MDH type 1 family
Similarity: Belongs to the LDH/MDH superfamily. MDH type 1 family. {ECO:0000305}.
Subcellular Location: Peroxisome.
Subunit: Homodimer.
KEGG pathways: Biosynthesis of secondary metabolites; Carbon metabolism; Citrate cycle, second carbon oxidation, 2-oxoglutarate => oxaloacetate; Citrate cycle (TCA cycle); Citrate cycle (TCA cycle, Krebs cycle); Cysteine and methionine metabolism; Glyoxylate and dicarboxylate metabolism; Glyoxylate cycle; Metabolic pathways; Pyruvate metabolism
BioCyc pathways: aspartate degradation II
Reactome pathways: Citric acid cycle (TCA cycle); Disease; Gluconeogenesis; Glucose metabolism; Glycogen storage diseases; Metabolism; Metabolism of carbohydrates; Myoclonic epilepsy of Lafora; Pyruvate metabolism and Citric Acid (TCA) cycle; The citric acid (TCA) cycle and respiratory electron transport
GO function: L-malate dehydrogenase activity (IDA); mRNA binding (IDA)
GO process: fatty acid beta-oxidation (IMP); glyoxylate cycle (IEA); malate metabolic process (IEA); NADH regeneration (IMP); tricarboxylic acid cycle (IEA)
GO component: peroxisomal matrix (IDA); peroxisome (IDA)
Domains: L-lactate/malate dehydrogenase; Lactate dehydrogenase/glycoside hydrolase, family 4, C-terminal; Lactate/malate dehydrogenase, C-terminal; Lactate/malate dehydrogenase, N-terminal; Malate dehydrogenase, active site; Malate dehydrogenase, type 1; NAD(P)-binding domain